Possible Homo sapiens genes, matched automatically to the figure's text: TIAM1, INSC, PTEN, RHO, NUMB

Caption: This schematic shows links between the PAR-3/PAR-6/aPKC polarity proteins and a variety of other signaling networks. The components of this scheme are drawn from different model systems, and it is unlikely that the details are common to all organisms or polarization processes. It is therefore somewhat speculative, but does indicate a possible mechanism by which cytoskeletal organization could trigger localized changes in phosphoinositide metabolism, which in turn localizes PAR-6/aPKC through CDC43-GTP.
Paper: The PAR Proteins: Fundamental Players in Animal Cell Polarization. Bob Goldstein, et al. Dev Cell. ;13(5):609-622. PMC2964935, F5
Pathway figure: PAR Proteins: Fundamental Players in Animal Cell Polarization
